Relations of Homo sapiens GARIN3 in Comparative Toxicogenomics Database, through Pathway Commons
This database curates links between chemicals and genes. Its gene-to-gene pairs are inferred by rule, often only because both genes are linked to the same chemical, so the cited papers may not show a direct effect.

GARIN3 is affected by CGP 52608 [PMID 28238834]; Resveratrol [PMID 23557933]; benzo[a]pyrene [PMID 22316170, 27901495]; silicon dioxide [PMID 25895662].
GARIN3 is in a complex with RORA.